IMP biosynthesis via de novo pathway in Mus musculus (Mouse)

Class: Purine metabolism

Sub-pathway: N(1)-(5-phospho-D-ribosyl)glycinamide from 5-phospho-alpha-D-ribose 1-diphosphate
Step 1 of 2: Amidophosphoribosyltransferase, gene Ppat, UniProt Q8CIH9, EC 2.4.2.14
  5-phospho-alpha-D-ribose 1-diphosphate + L-glutamine + H2O => 5-phospho-beta-D-ribosylamine + L-glutamate + diphosphate [RHEA:14905]
  Cofactors: Mg(2+), [4Fe-4S] cluster
  Function: Catalyzes the formation of phosphoribosylamine from phosphoribosylpyrophosphate (PRPP) and glutamine.
  Evidence for the pathway: by similarity
Step 2 of 2: Trifunctional purine biosynthetic protein adenosine-3, gene Gart, UniProt Q64737, EC 6.3.4.13, 6.3.3.1, 2.1.2.2
  5-phospho-beta-D-ribosylamine + glycine + ATP => N(1)-(5-phospho-beta-D-ribosyl)glycinamide + ADP + phosphate + H(+) [RHEA:17453]
  2-formamido-N(1)-(5-O-phospho-beta-D-ribosyl)acetamidine + ATP => 5-amino-1-(5-phospho-beta-D-ribosyl)imidazole + ADP + phosphate + H(+) [RHEA:23032]
  N(1)-(5-phospho-beta-D-ribosyl)glycinamide + (6R)-10-formyltetrahydrofolate => N(2)-formyl-N(1)-(5-phospho-beta-D-ribosyl)glycinamide + (6S)-5,6,7,8-tetrahydrofolate + H(+) [RHEA:15053]
  Cofactors: Mg(2+), Mn(2+)
  Function: Trifunctional enzyme that catalyzes three distinct reactions as part of the 'de novo' inosine monophosphate biosynthetic pathway.
  Evidence for the pathway: by similarity

Sub-pathway: N(2)-formyl-N(1)-(5-phospho-D-ribosyl)glycinamide from N(1)-(5-phospho-D-ribosyl)glycinamide (10-formyl THF route)
Step 1 of 1: Trifunctional purine biosynthetic protein adenosine-3, gene Gart, UniProt Q64737, EC 6.3.4.13, 6.3.3.1, 2.1.2.2
  5-phospho-beta-D-ribosylamine + glycine + ATP => N(1)-(5-phospho-beta-D-ribosyl)glycinamide + ADP + phosphate + H(+) [RHEA:17453]
  2-formamido-N(1)-(5-O-phospho-beta-D-ribosyl)acetamidine + ATP => 5-amino-1-(5-phospho-beta-D-ribosyl)imidazole + ADP + phosphate + H(+) [RHEA:23032]
  N(1)-(5-phospho-beta-D-ribosyl)glycinamide + (6R)-10-formyltetrahydrofolate => N(2)-formyl-N(1)-(5-phospho-beta-D-ribosyl)glycinamide + (6S)-5,6,7,8-tetrahydrofolate + H(+) [RHEA:15053]
  Cofactors: Mg(2+), Mn(2+)
  Function: Trifunctional enzyme that catalyzes three distinct reactions as part of the 'de novo' inosine monophosphate biosynthetic pathway.
  Evidence for the pathway: by similarity

Sub-pathway: 5-amino-1-(5-phospho-D-ribosyl)imidazole from N(2)-formyl-N(1)-(5-phospho-D-ribosyl)glycinamide
Step 1 of 2: Phosphoribosylformylglycinamidine synthase, gene Pfas, UniProt Q5SUR0, EC 6.3.5.3
  N(2)-formyl-N(1)-(5-phospho-beta-D-ribosyl)glycinamide + L-glutamine + ATP + H2O = 2-formamido-N(1)-(5-O-phospho-beta-D-ribosyl)acetamidine + L-glutamate + ADP + phosphate + H(+) [RHEA:17129]
  Location: Cytoplasm
  Function: Phosphoribosylformylglycinamidine synthase involved in the purines biosynthetic pathway. Catalyzes the ATP-dependent conversion of formylglycinamide ribonucleotide (FGAR) and glutamine to yield formylglycinamidine ribonucleotide (FGAM) and glutamate (By similarity).
Step 2 of 2: Trifunctional purine biosynthetic protein adenosine-3, gene Gart, UniProt Q64737, EC 6.3.4.13, 6.3.3.1, 2.1.2.2
  5-phospho-beta-D-ribosylamine + glycine + ATP => N(1)-(5-phospho-beta-D-ribosyl)glycinamide + ADP + phosphate + H(+) [RHEA:17453]
  2-formamido-N(1)-(5-O-phospho-beta-D-ribosyl)acetamidine + ATP => 5-amino-1-(5-phospho-beta-D-ribosyl)imidazole + ADP + phosphate + H(+) [RHEA:23032]
  N(1)-(5-phospho-beta-D-ribosyl)glycinamide + (6R)-10-formyltetrahydrofolate => N(2)-formyl-N(1)-(5-phospho-beta-D-ribosyl)glycinamide + (6S)-5,6,7,8-tetrahydrofolate + H(+) [RHEA:15053]
  Cofactors: Mg(2+), Mn(2+)
  Evidence for the pathway: by similarity

Sub-pathway: 5-amino-1-(5-phospho-D-ribosyl)imidazole-4-carboxylate from 5-amino-1-(5-phospho-D-ribosyl)imidazole (carboxylase route)
Step 1 of 1: Bifunctional phosphoribosylaminoimidazole carboxylase/phosphoribosylaminoimidazole succinocarboxamide synthetase, gene Paics, UniProt Q9DCL9, EC 4.1.1.21, 6.3.2.6
  5-amino-1-(5-phospho-D-ribosyl)imidazole-4-carboxylate + L-aspartate + ATP => (2S)-2-[5-amino-1-(5-phospho-beta-D-ribosyl)imidazole-4-carboxamido]succinate + ADP + phosphate + 2 H(+) [RHEA:22628]
  5-amino-1-(5-phospho-beta-D-ribosyl)imidazole + CO2 => 5-amino-1-(5-phospho-D-ribosyl)imidazole-4-carboxylate + H(+) [RHEA:10792]
  Function: Bifunctional phosphoribosylaminoimidazole carboxylase and phosphoribosylaminoimidazole succinocarboxamide synthetase catalyzing two reactions of the de novo purine biosynthetic pathway.
  Evidence for the pathway: by similarity

Sub-pathway: 5-amino-1-(5-phospho-D-ribosyl)imidazole-4-carboxamide from 5-amino-1-(5-phospho-D-ribosyl)imidazole-4-carboxylate
Step 1 of 2: Bifunctional phosphoribosylaminoimidazole carboxylase/phosphoribosylaminoimidazole succinocarboxamide synthetase, gene Paics, UniProt Q9DCL9, EC 4.1.1.21, 6.3.2.6
  5-amino-1-(5-phospho-D-ribosyl)imidazole-4-carboxylate + L-aspartate + ATP => (2S)-2-[5-amino-1-(5-phospho-beta-D-ribosyl)imidazole-4-carboxamido]succinate + ADP + phosphate + 2 H(+) [RHEA:22628]
  5-amino-1-(5-phospho-beta-D-ribosyl)imidazole + CO2 => 5-amino-1-(5-phospho-D-ribosyl)imidazole-4-carboxylate + H(+) [RHEA:10792]
  Function: Bifunctional phosphoribosylaminoimidazole carboxylase and phosphoribosylaminoimidazole succinocarboxamide synthetase catalyzing two reactions of the de novo purine biosynthetic pathway.
  Evidence for the pathway: by similarity
Step 2 of 2: Adenylosuccinate lyase, gene Adsl, UniProt P54822, EC 4.3.2.2
  N(6)-(1,2-dicarboxyethyl)-AMP = fumarate + AMP [RHEA:16853]
  (2S)-2-[5-amino-1-(5-phospho-beta-D-ribosyl)imidazole-4-carboxamido]succinate = 5-amino-1-(5-phospho-beta-D-ribosyl)imidazole-4-carboxamide + fumarate [RHEA:23920]
  Function: Catalyzes two non-sequential steps in de novo AMP synthesis: converts (S)-2-(5-amino-1-(5-phospho-D-ribosyl)imidazole-4-carboxamido)succinate (SAICAR) to fumarate plus 5-amino-1-(5-phospho-D-ribosyl)imidazole-4-carboxamide, and thereby also contributes to de novo IMP synthesis, and converts succinyladenosine monophosphate (SAMP) to AMP and fumarate.

Sub-pathway: 5-formamido-1-(5-phospho-D-ribosyl)imidazole-4-carboxamide from 5-amino-1-(5-phospho-D-ribosyl)imidazole-4-carboxamide (10-formyl THF route)
Step 1 of 1: Bifunctional purine biosynthesis protein ATIC, gene Atic, UniProt Q9CWJ9, EC 2.1.2.3, 3.5.4.10
  (6R)-10-formyltetrahydrofolate + 5-amino-1-(5-phospho-beta-D-ribosyl)imidazole-4-carboxamide => 5-formamido-1-(5-phospho-D-ribosyl)imidazole-4-carboxamide + (6S)-5,6,7,8-tetrahydrofolate [RHEA:22192] PMID:29072452
  10-formyldihydrofolate + 5-amino-1-(5-phospho-beta-D-ribosyl)imidazole-4-carboxamide => 5-formamido-1-(5-phospho-D-ribosyl)imidazole-4-carboxamide + 7,8-dihydrofolate [RHEA:59144]
  5-formamido-1-(5-phospho-D-ribosyl)imidazole-4-carboxamide => IMP + H2O [RHEA:18445]
  Regulation: AMP and XMP inhibit AICAR formyltransferase activity (By similarity). AICAR formyltransferase activity is inhibited by N-(6-fluoro-1-oxo-1,2-dihydroisoquinolin-7-yl)-5- [(3R)-3-hydroxypyrrolidin-1-yl]thiophene-2-sulfonamide (LSN 3213128), which acts as a tumor suppression in cancer cell lines (PubMed:29072452).
  Location: Cytoplasm, cytosol
  Function: Bifunctional enzyme that catalyzes the last two steps of purine biosynthesis (PubMed:29072452). Acts as a transformylase that incorporates a formyl group to the AMP analog AICAR (5-amino-1-(5-phospho-beta-D-ribosyl)imidazole-4-carboxamide) to produce the intermediate formyl-AICAR (FAICAR) (PubMed:29072452). Also displays cyclohydrolase activity involving the cyclization of FAICAR to inosine monophosphate (IMP). Can use both 10-formyldihydrofolate and 10-formyltetrahydrofolate as the formyl donor in this reaction. Also catalyzes the cyclization of FAICAR to IMP. Promotes insulin receptor/INSR autophosphorylation and is involved in INSR internalization (By similarity).
  Evidence for the pathway: experimental (PMID:29072452)

Sub-pathway: IMP from 5-formamido-1-(5-phospho-D-ribosyl)imidazole-4-carboxamide
Step 1 of 1: Bifunctional purine biosynthesis protein ATIC, gene Atic, UniProt Q9CWJ9, EC 2.1.2.3, 3.5.4.10
  (6R)-10-formyltetrahydrofolate + 5-amino-1-(5-phospho-beta-D-ribosyl)imidazole-4-carboxamide => 5-formamido-1-(5-phospho-D-ribosyl)imidazole-4-carboxamide + (6S)-5,6,7,8-tetrahydrofolate [RHEA:22192] PMID:29072452
  10-formyldihydrofolate + 5-amino-1-(5-phospho-beta-D-ribosyl)imidazole-4-carboxamide => 5-formamido-1-(5-phospho-D-ribosyl)imidazole-4-carboxamide + 7,8-dihydrofolate [RHEA:59144]
  5-formamido-1-(5-phospho-D-ribosyl)imidazole-4-carboxamide => IMP + H2O [RHEA:18445]
  Regulation: AMP and XMP inhibit AICAR formyltransferase activity (By similarity). AICAR formyltransferase activity is inhibited by N-(6-fluoro-1-oxo-1,2-dihydroisoquinolin-7-yl)-5- [(3R)-3-hydroxypyrrolidin-1-yl]thiophene-2-sulfonamide (LSN 3213128), which acts as a tumor suppression in cancer cell lines (PubMed:29072452).
  Location: Cytoplasm, cytosol
  Function: Bifunctional enzyme that catalyzes the last two steps of purine biosynthesis (PubMed:29072452). Acts as a transformylase that incorporates a formyl group to the AMP analog AICAR (5-amino-1-(5-phospho-beta-D-ribosyl)imidazole-4-carboxamide) to produce the intermediate formyl-AICAR (FAICAR) (PubMed:29072452). Also displays cyclohydrolase activity involving the cyclization of FAICAR to inosine monophosphate (IMP). Can use both 10-formyldihydrofolate and 10-formyltetrahydrofolate as the formyl donor in this reaction. Also catalyzes the cyclization of FAICAR to IMP. Promotes insulin receptor/INSR autophosphorylation and is involved in INSR internalization (By similarity).
  Evidence for the pathway: by similarity
